cleavage and polyadenylation specificity factor subunit 1
KEGG ortholog K14401
Symbol: CPSF1, CFT1

## Pathways
- mRNA surveillance pathway (map03015)

## Diseases
- Myopia (H02041)

## Functional classification
- KEGG Orthology (KO) > Brite Hierarchies > Protein families: genetic information processing > Transcription machinery
- KEGG Orthology (KO) > Brite Hierarchies > Protein families: genetic information processing > Messenger RNA biogenesis
- Transcription machinery > Eukaryotic type > RNA polymerase II system > Other transcription-related factors > Transcription termination factor
- Messenger RNA biogenesis > Eukaryotic type > mRNA processing factors > 3' end processing > Cleavage and polyadenylation specificity factor (CPSF) complex

## Genes in model organisms
- Homo sapiens (human): CPSF1
- Mus musculus (house mouse): Cpsf1
- Drosophila melanogaster (fruit fly): Cpsf160
- Caenorhabditis elegans (nematode): cpsf-1
- Saccharomyces cerevisiae (budding yeast): CFT1
- Arabidopsis thaliana (thale cress): CPSF160
- Rattus norvegicus (rat): Cpsf1
- Danio rerio (zebrafish): cpsf1
- Schizosaccharomyces pombe (fission yeast): cft1
- Oryza sativa japonica (Japanese rice): 9266269

## References
- Kaufmann I et al. Human Fip1 is a subunit of CPSF that binds to U-rich RNA elements and stimulates poly(A) polymerase. EMBO J 23:616-26 (2004) doi:10.1038/sj.emboj.7600070
